Type: protein
Organism: Homo sapiens

Targets:
1. [this protein] up-regulates MEF2A (indirect). PMID 19725819
2. [this protein] up-regulates Myoblast_fusion (phenotype) (indirect). PMID 19725819
3. [this protein] up-regulates CACNB2 by phosphorylation at Thr554. PMID 20194790
4. [this protein] up-regulates [this protein] by phosphorylation. PMID 19725819
5. [this protein] up-regulates CEACAM1 by phosphorylation at Thr457. PMID 24302721
6. [this protein] up-regulates HDAC4 by phosphorylation at Ser210. PMID 17179159
7. [this protein] up-regulates the activity of SCN5A by phosphorylation at Ser571, Ser516, Ser1985, Ser1934, Thr594. PMID 33410863, PMID 28882890
8. [this protein] up-regulates the activity of SCN8A by phosphorylation at Ser561, Ser641, Thr642. PMID 32611770
9. [this protein] down-regulates the activity of ANKRD28 by phosphorylation at Ser1011. PMID 17023142
10. [this protein] down-regulates the activity of ITPR2 by phosphorylation at Ser150. PMID 23019322
11. [this protein] down-regulates KCNJ11 by phosphorylation at Thr224. PMID 23223335
12. [this protein] down-regulates the activity of KCNQ1 by phosphorylation at Ser484. PMID 29410121
13. [this protein] down-regulates SCN5A by phosphorylation at Ser516, Thr594. PMID 22514276
14. [this protein] acts, with unknown effect, on TPD52 by phosphorylation at Ser176. PMID 20946871, PMID 20032513
15. [this protein] acts, with unknown effect, on VIM by phosphorylation at Ser83. PMID 16140754

Regulator: CAMK2D
Identifier: Q13557
Protein name: Calcium/calmodulin-dependent protein kinase type II subunit delta